Regulator: PRKAR1B
Type: protein
Organism: Homo sapiens
Identifier: P31321
Protein name: cAMP-dependent protein kinase type I-beta regulatory subunit

Targets:
PRKAR1B down-regulates the activity of PRKACA by binding. PMID 26687711
PRKAR1B down-regulates the activity of PRKACB by binding. PMID 26687711